Pathway figure: Targeting the alternative bile acid synthetic pathway for metabolic diseases
Paper: Targeting the alternative bile acid synthetic pathway for metabolic diseases. Wei Jia, et al. Protein Cell. 2021 May;12(5):411-425. PMC8106556, F3

Caption: Alternative BA synthetic pathway manipulated by gut microbiota. (1) Gut bacteria express 7-hydroxysteroid dehydrogenase (7-HSDH) which catalyzes the epimerization of BA 7-hydroxyl groups and converts the primary non-12-OH BA (CDCA) to UDCA. (2) Non-12-OH BAs can be produced by a non-bacteria metabolic process. (3) Gut bacterial species might also express 12α-dehydroxylase activity, which would convert 12-OH BAs to non-12-OH BAs. The activation of the alternative pathway accelerates BA circulation and fecal excretion and suppresses hepatic cholesterol and lipid metabolism
